Eosine I Bluish
Homo sapiens, Comparative Toxicogenomics Database, MeSH D010697

Eosine I Bluish results in increased activity of protein:
- CASP3 (PMID 22440610)

Eosine I Bluish results in increased expression of mRNA:
- IFNG (PMID 22440610)

Eosine I Bluish results in decreased activity of protein:
- IYD (PMID 24012475)

Interactions in context:
- Acetylcysteine inhibits the reaction [Eosine I Bluish results in increased activity of CASP3 protein] (PMID 22440610)
- [Ascorbic Acid co-treated with Eosine I Bluish] results in increased activity of CASP3 protein (PMID 24488945)
- CAT protein inhibits the reaction [[Ascorbic Acid co-treated with Eosine I Bluish] results in increased activity of CASP3 protein] (PMID 24488945)
- [Eosine I Bluish results in increased abundance of Reactive Oxygen Species] which results in increased activity of CASP3 protein (PMID 22440610)
- CAT protein inhibits the reaction [[Ascorbic Acid co-treated with Eosine I Bluish] results in increased phosphorylation of MAPK8 protein] (PMID 24488945)
- CAT protein inhibits the reaction [[Ascorbic Acid co-treated with Eosine I Bluish] results in increased phosphorylation of MAPK9 protein] (PMID 24488945)
- Acetylcysteine inhibits the reaction [Eosine I Bluish results in increased expression of IFNG mRNA] (PMID 22440610)
- [alpha-cyano-(3,4-dihydroxy)-N-benzylcinnamide results in increased activity of IFNG protein] which results in decreased susceptibility to Eosine I Bluish (PMID 22440610)
- [Eosine I Bluish results in increased abundance of Reactive Oxygen Species] which results in increased expression of IFNG mRNA (PMID 22440610)
- pyrazolanthrone inhibits the reaction [Eosine I Bluish results in increased expression of IFNG mRNA] (PMID 22440610)
- Eosine I Bluish inhibits the reaction [IYD protein results in increased metabolism of Monoiodotyrosine] (PMID 33352258)
- [Ascorbic Acid co-treated with Eosine I Bluish] results in increased phosphorylation of MAPK8 protein (PMID 24488945)
- [Ascorbic Acid co-treated with Eosine I Bluish] results in increased phosphorylation of MAPK9 protein (PMID 24488945)
- Eosine I Bluish inhibits the reaction [TNFRSF11A protein binds to TNFSF11 protein] (PMID 21219880)
- Eosine I Bluish inhibits the reaction [TNFSF4 protein binds to TNFRSF4 protein] (PMID 21219880)
- Eosine I Bluish inhibits the reaction [TNFRSF9 protein binds to TNFSF9 protein] (PMID 21219880)

Effects on cell and tissue processes:
- Ascorbic Acid promotes the reaction [Eosine I Bluish results in increased glutathione metabolic process], in HL-60 Cells (PMID 24488945)
- Eosine I Bluish results in increased glutathione metabolic process, in HL-60 Cells (PMID 24488945)
- Ascorbic Acid promotes the reaction [Eosine I Bluish results in increased positive regulation of apoptotic DNA fragmentation], in HL-60 Cells (PMID 24488945)
- CAT protein inhibits the reaction [Ascorbic Acid promotes the reaction [Eosine I Bluish results in increased positive regulation of apoptotic DNA fragmentation]], in HL-60 Cells (PMID 24488945)
- Eosine I Bluish results in increased positive regulation of apoptotic DNA fragmentation, in HL-60 Cells (PMID 24488945)
- Acetylcysteine inhibits the reaction [Ascorbic Acid promotes the reaction [Eosine I Bluish results in decreased positive regulation of cell population proliferation]], in HL-60 Cells (PMID 24488945)
- Ascorbic Acid promotes the reaction [Eosine I Bluish results in decreased positive regulation of cell population proliferation], in HL-60 Cells (PMID 24488945)
- CAT protein inhibits the reaction [Ascorbic Acid promotes the reaction [Eosine I Bluish results in decreased positive regulation of cell population proliferation]], in HL-60 Cells (PMID 24488945)
- Eosine I Bluish results in decreased positive regulation of cell population proliferation, in HL-60 Cells (PMID 24488945)
- [Ascorbic Acid co-treated with Eosine I Bluish] results in increased positive regulation of JNK cascade, in HL-60 Cells (PMID 24488945)
- CAT protein inhibits the reaction [[Ascorbic Acid co-treated with Eosine I Bluish] results in increased positive regulation of JNK cascade], in HL-60 Cells (PMID 24488945)
- [Ascorbic Acid co-treated with Eosine I Bluish] results in increased positive regulation of p38MAPK cascade, in HL-60 Cells (PMID 24488945)
- CAT protein inhibits the reaction [[Ascorbic Acid co-treated with Eosine I Bluish] results in increased positive regulation of p38MAPK cascade], in HL-60 Cells (PMID 24488945)
